EC 2.6.1.33, dTDP-4-amino-4,6-dideoxy-D-glucose transaminase (SABIO-RK enzyme)
Other names: dTDP-4-amino-4,6-dideoxy-D-glucose:2-oxoglutarate aminotransferase; thymidine diphospho-4-amino-4,6-dideoxyglucose aminotransferase; thymidine diphospho-4-amino-6-deoxyglucose aminotransferase; thymidine diphospho-4-keto-6-deoxy-D-glucose transaminase; thymidine diphospho-4-keto-6-deoxy-D-glucose-glutamic transaminase; TDP-4-keto-6-deoxy-D-glucose transaminase
Class: Transferases > Transferring nitrogenous groups > Transaminases (aminotransferases)

Reactions measured:
- Coenzyme A + dTDP-4-acetamido-4,6-dideoxy-D-glucose + 2-Oxoglutarate <-> L-Glutamate + Acetyl-CoA + dTDP-4-dehydro-6-deoxy-D-glucose
- dTDP-4-amino-4,6-dideoxy-D-glucose + 2-Oxoglutarate <-> L-Glutamate + dTDP-4-dehydro-6-deoxy-D-glucose